SARS1
Type: protein
Organism: Homo sapiens
Identifier: P49591
Protein name: Serine--tRNA ligase, cytoplasmic

Targets:
SARS1 down-regulates the activity of MYC by binding. PMID 24940000
SARS1 up-regulates the quantity of AMP (small molecule) by chemical modification. PMID 24095058
SARS1 up-regulates the quantity of Ser-tRNA(Ser) (small molecule) by chemical modification. PMID 24095058
SARS1 up-regulates the quantity of alpha-aminoacyl-tRNA (small molecule) by chemical modification. PMID 14660560
SARS1 up-regulates the quantity of diphosphate(3-) (small molecule) by chemical modification. PMID 24095058
SARS1 down-regulates the quantity of ATP(4-) (small molecule) by chemical modification. PMID 24095058
SARS1 down-regulates the quantity of serine (small molecule) by chemical modification. PMID 24095058
SARS1 down-regulates the quantity of tRNA(Ser) (small molecule) by chemical modification. PMID 24095058